A molecular map in Homo sapiens.

Steps:
- Intact_DNA gene [Nucleus] => A_NHEJ_DNA_st1 gene [Nucleus] (catalysed by IR [Nucleus], Dbait [Nucleus]; http://dnatraffic.ibb.waw.pl/classification/dna_damages For activation by Dbait; PMID 22258607, 19267553, 18256616, 22068457, 22815765, 22042585, 19621083)
- ATM [Nucleus] => ATM {phosphorylated at S1981, phosphorylated at S367, phosphorylated at S1893, active} [Nucleus] (requires C_NHEJ_DNA_st1 gene [Nucleus], A_NHEJ_DNA_st1 gene [Nucleus]; modulated by MRE11*/NBS*/RAD50 (MRE11 {active}:NBS1 {phosphorylated at S343}:RAD50) [Nucleus], PPP5C [Nucleus]; catalysed by ATM [Nucleus], CDK5 [Nucleus]; Auto-phosphorylation of ATM in response to DNA DSB: Amplification of ATM auto-phosphorylation by the complex ATM:MRNcomplex:H2AX:MDC1CDK5 phosphorylates and activates ATM; PMID 16332722, 17303408, 12556884, 16858402, 19151707)
- MRE11 [Nucleus] + RAD50 [Nucleus] + NBS1 {phosphorylated at S343} [Nucleus] => MRE11*/NBS*/RAD50 (MRE11 {active}:NBS1 {phosphorylated at S343}:RAD50) [Nucleus] (association; requires C_NHEJ_DNA_st1 gene [Nucleus], A_NHEJ_DNA_st1 gene [Nucleus]; MRN complex: Double strand breaks sensor. MRN complex association is a first event after the DNA damage.; PMID 16531125, 17303408)
- A_NHEJ_DNA_st1 gene [Nucleus] => A_NHEJ_DNA_st2 gene [Nucleus] (catalysed by MRE11*/NBS*/RAD50 (MRE11 {active}:NBS1 {phosphorylated at S343}:RAD50) [Nucleus], EXO1 [Nucleus], ATM/CtIP*/MRE11*/NBS*/RAD50/WRN (MRE11:RAD50:ATM {phosphorylated at S1981, phosphorylated at S367, phosphorylated at S1893, active}:NBS1 {phosphorylated at S343}:CTIP:WRN) [Nucleus], PARP1 {phosphorylated} [Nucleus]; modulated by CtBP*/CtIP (CTIP {phosphorylated at S372, phosphorylated at T847, phosphorylated at S267}:CTBP {phosphorylated at S181, phosphorylated at T179, phosphorylated at S185}) [Nucleus], PARP1 {phosphorylated} [Nucleus]; inhibited by Artemis*/DNA-PK*/Ku70*/Ku80*/PARP1/PARP3 (Artemis {phosphorylated at S645, phosphorylated at S385, phosphorylated at S516, phosphorylated at S518, active}:Ku80:Ku70:PARP3:2xDNA-PK {active}) [Nucleus], BLM [Nucleus], Ku70*/Ku80 (Ku80:Ku70) [Nucleus], PARP2 {phosphorylated} [Nucleus]; For inhibition of A_NHEJ by DNA-PKs: For stimulation of A_NHEJ by PARP1: For role of MRN complex in A_NHEJ: BLM inhibits A_NHEJ (alt_NHEJ):; PMID 18584027, 17965729, 20064462, 18809224, 15211575, 15498778, 19362533, 24050180, 19654615, 19892829, 24089143, 24095737)
- PP5*/RAD17 (PPP5C:RAD17) [Nucleus] => PPP5C [Nucleus] + RAD17 [Nucleus] (dissociation; requires A_NHEJ_DNA_st1 gene [Nucleus], C_NHEJ_DNA_st1 gene [Nucleus])
- EXO1 [Nucleus] => EXO1 {phosphorylated at S692, phosphorylated at S372, phosphorylated at S567, phosphorylated at S587} [Nucleus] (catalysed by ATR {phosphorylated, active} [Nucleus], CHEK2 {phosphorylated, active} [Nucleus], ATM {phosphorylated at S1981, phosphorylated at S367, phosphorylated at S1893, active} [Nucleus]; modulated by TP53BP1 [Nucleus]; For inactivation of EXO1 by 53BP1-mediated phosphorylation: ATM and ATR phosphorylate EXO1 and lead to EXO1 ubiquitination and degradation:; PMID 18756267, 15867354, 18048416, 11438669, 20019063)
- ATM {phosphorylated at S1981, phosphorylated at S367, phosphorylated at S1893, active} [Nucleus] + MRE11*/NBS*/RAD50 (MRE11 {active}:NBS1 {phosphorylated at S343}:RAD50) [Nucleus] => ATM/MRE11*/NBS*/RAD50 (RAD50:MRE11:NBS1 {phosphorylated at S343}:ATM {phosphorylated at S1981, phosphorylated at S367, phosphorylated at S1893, active}) [Nucleus] (association; PMID 17303408, 16163361, 15964794)
- CTIP [Nucleus] => CTIP {phosphorylated at S372, phosphorylated at T847, phosphorylated at S267} [Nucleus] (catalysed by ATR {phosphorylated, active} [Nucleus], ATM {phosphorylated at S1981, phosphorylated at S367, phosphorylated at S1893, active} [Nucleus]; Phosphorylation by ATM and ATR at T847, S327 Phosphorylation at S327 by ATM and ATR are essential for shift from A_NHEJ to HR Phosphorylation by CDC2(CDK1) in cell cycle dep manner to shift from C_NHEJ ot HR at: Ser 267 This phosphorylation allows resection that initiates HR and blocks binding of Ku70/Ku80 complex that initiates C_NHEJ. (for CDK-dep phosph), BRCA1 and CtIP interactions make shift from A_NHEJ and C_NHEJ toward HR Resected DNA in HR is a positive trigger for amplification of the HR pathway (positive loop): Only when CDKs are fully active, this fully activates HR during S and G2 phases:; PMID 19357644, 15485915, 19490890, 18716619, 20051983, 18511906)
- PARP1 [Nucleus] => PARP1 {phosphorylated} [Nucleus] (catalysed by ATR {phosphorylated, active} [Nucleus], ATM {phosphorylated at S1981, phosphorylated at S367, phosphorylated at S1893, active} [Nucleus])
- ATM/MRE11*/NBS*/RAD50 (RAD50:MRE11:NBS1 {phosphorylated at S343}:ATM {phosphorylated at S1981, phosphorylated at S367, phosphorylated at S1893, active}) [Nucleus] + CTIP [Nucleus] + WRN [Nucleus] => ATM/CtIP*/MRE11*/NBS*/RAD50/WRN (MRE11:RAD50:ATM {phosphorylated at S1981, phosphorylated at S367, phosphorylated at S1893, active}:NBS1 {phosphorylated at S343}:CTIP:WRN) [Nucleus] (association; MRN complex in A_NHEJ:; PMID 20064462, 19362533, 19654615, 19892829)
- CTBP {phosphorylated at S181, phosphorylated at T179, phosphorylated at S185} [Nucleus] + CTIP {phosphorylated at S372, phosphorylated at T847, phosphorylated at S267} [Nucleus] => CtBP*/CtIP (CTIP {phosphorylated at S372, phosphorylated at T847, phosphorylated at S267}:CTBP {phosphorylated at S181, phosphorylated at T179, phosphorylated at S185}) [Nucleus] (association)
- CTIP {phosphorylated at S372, phosphorylated at T847, phosphorylated at S267} [Nucleus] => CTIP {phosphorylated at S372, phosphorylated at T847, phosphorylated at S267, ubiquitinated at BRCA1-dep} [Nucleus] (catalysed by BRCA1 {phosphorylated at S988, phosphorylated at S1387, phosphorylated at S1423, phosphorylated at S1497, phosphorylated at S1524, active} [Nucleus]; BRCA1 ubiquitinates CtIP that allows propagation through G2 to M checkpoint; PMID 16818604, 19357644)
- XRCC1 {phosphorylated} [Nucleus] + LIG3 [Nucleus] + PARP1 {phosphorylated} [Nucleus] => LIG3/PARP*/XRCC1 (LIG3 {active}:PARP1 {phosphorylated}:XRCC1 {phosphorylated}) [Nucleus] (association)
- PARP1 {phosphorylated} [Nucleus] => PARP1 [Nucleus] (catalysed by PARG [Nucleus])
- H2AFX [Nucleus] + PARP1 {phosphorylated} [Nucleus] => H2AX*/PARP (H2AFX:PARP1) [Nucleus] (association)
- p53 [Nucleus] + PARP1 {phosphorylated} [Nucleus] => PARP*/p53 (p53:PARP1) [Nucleus] (association)
- PARP2 {phosphorylated} [Nucleus] + PARP1 {phosphorylated} [Nucleus] => PARP1 {phosphorylated}:PARP2 {phosphorylated} [Nucleus] (association; requires C_NHEJ_DNA_st1 gene [Nucleus])
- PARP3 [Nucleus] + PARP1 {phosphorylated} [Nucleus] => PARP1 {phosphorylated}:PARP3 [Nucleus] (association; requires C_NHEJ_DNA_st1 gene [Nucleus])
- WRN [Nucleus] => WRN [Nucleus] (catalysed by PARP1 {phosphorylated} [Nucleus]; PMID 23082994)
- A_NHEJ_DNA_st5 gene [Nucleus] => A_NHEJ_DNA_st6 gene [Nucleus] (catalysed by LIG3/PARP*/XRCC1 (LIG3 {active}:PARP1 {phosphorylated}:XRCC1 {phosphorylated}) [Nucleus], LIG3:WRN [Nucleus], LIG1 [Nucleus]; Involvement of LigIII/XRCC1 in A_NHEJ together with PARP1; PMID 19362533, 21376743, 24050180, 22743550)
- A_NHEJ_DNA_st6 gene [Nucleus] => Repaired_DNA gene [Nucleus] (several steps; reactionType:is.a)
- PARP1 [Nucleus] => PARP1 {phosphorylated at Ser782, phosphorylated at Ser786, phosphorylated at Ser785} [Nucleus] (catalysed by CDK5 [Nucleus]; Triple phosphorylation by CDK5 inhibits PARP1; PMID 21922195)
- A_NHEJ_DNA_st2 gene [Nucleus] => A_NHEJ_DNA_st3 gene [Nucleus] (PMID 18584027, 17965729, 20064462, 18809224)
- A_NHEJ_DNA_st3 gene [Nucleus] => A_NHEJ_DNA_st4 gene [Nucleus] (catalysed by ERCC1/XPF (ERCC1:XPF) [Nucleus]; PMID 18584027, 17965729, 20064462, 18809224)
- A_NHEJ_DNA_st4 gene [Nucleus] => A_NHEJ_DNA_st5 gene [Nucleus] (catalysed by POLN [Nucleus], POLD [Nucleus], POLL [Nucleus])
- NBS1 [Nucleus] => NBS1 {phosphorylated at S343} [Nucleus] (catalysed by ATR {phosphorylated, active} [Nucleus]; Phosphorylation of NBS1 by ATR in response to crosslink-activation of S phase checkpoint; PMID 15136767, 14988723)
- XRCC1 [Nucleus] => XRCC1 {phosphorylated} [Nucleus] (catalysed by CHEK2 {phosphorylated, active} [Nucleus], CK2 {phosphorylated} [Nucleus]; PMID 18971944)
- Ku80 [Nucleus] + Ku70 [Nucleus] + WRN [Nucleus] + DNA-PK [Nucleus] => Ku80:Ku70:WRN:DNA-PK [Nucleus] (association; Binding between Ku70/80/DNA-PK and WRN inhibits Ku activity WRN is a key activator of alt_NHEJ pathway C_NHEJ and A_NHEJ are competing mechanisms; PMID 17303082, 12202749, 18524993, 24050180)
- CTIP [Nucleus] => CTIP {ubiquitinated} [Nucleus] (modulated by SIAH {active} [Nucleus]; PMID 14654780)
- CTIP {ubiquitinated} [Nucleus] => (degraded) (catalysed by SIAH {active} [Nucleus]; PMID 14654780)
- DNA-PK [Nucleus] => 2xDNA-PK {active} [Nucleus] (inhibited by WRN [Nucleus])
- ERCC1 [Nucleus] + XPF [Nucleus] => ERCC1/XPF (ERCC1:XPF) [Nucleus] (association)
- LIG3 [Nucleus] + WRN [Nucleus] => LIG3:WRN [Nucleus] (association)
- WRN [Nucleus] => WRN {acetylated} [Nucleus]

Genes: XRCC5, LIG3, ERCC1, ERCC4, DCLRE1C, MRE11, RAD50, H2AX, TP53, XRCC6, PPP5C, RAD17, PARP1, ATM, RBBP8, NBN, PARP2, PARP3, WRN, PRKDC, XRCC1, CTBP1, CTBP2, LIG1, POLD1, POLD2, POLD3, POLD4, EXO1, ATR, SIAH1, SIAH2, POLL, POLN, BLM, TP53BP1, CHEK2, BRCA1, CSNK2A1, CSNK2A2, CSNK2B, CSNK2A3, PARG, CDK5

Small molecules and drugs: Dbait*

Map: DNA repair map: A NHEJ
Atlas of Cancer Signalling Network.
Alternative non-homologous end joining (A_NHEJ) is one of the pathways for repairing double-strand breaks in DNA. A_NHEJ is distinguished from the other repair mechanisms by search for the 5-25 base pair microhomologous sequences along the DNA sequence to align the broken strands before joining. Once aligned, any overhanging bases (flaps) and mismatched bases on the strands are removed and any missing nucleotides are inserted. A_NHEJ uses a Ku proteins and DNA-PK independent repair mechanism and active through the cell cycle. Proteins implicated in A_NHEJ are PARP1, the MRN complex and its partner CtIP, after the microhomology finding and filling in missing nucleotides by POLN or POLD or POLL the ends are rejoined either by LIG3 or LIG1. There is a competition between Ku (the initiator of C_NHEJ) and PARP1 (the initiator of A_NHEJ) for DSBs binding and the pre-existing C-NHEJ factors at the DSB compromise A_NHEJ. In most cases a cell uses A_NHEJ only when the C_NHEJ is impaired. A_NHEJ is an error-prone method of repair and always results in deletion mutations and may cause genomic instability and initiate the creation of oncogenes. PMID:17088286 PMID:11930007 PMID:21256093 PMID:22258607 PMID:22918414 PMID:17303408 ======== References ========